Mlip (MGI:MGI:1916892)
GO-CAM causal activity model. Organism: Mus musculus.

Annotated activities:
- Mlip acts causally upstream of or within negative regulation of transcription by RNA polymerase II (occurs in cardiac muscle cell) [PMID 22343712]
- Mlip acts causally upstream of or within negative regulation of cardiac muscle hypertrophy [PMID 22343712]
- Mlip has transcription corepressor activity; input Mef2c; occurs in cardiac muscle cell [PMID 22343712]
Other statements:
- Mlip (located in nucleus) [PMID 22343712]